Synthesis of substrates in N-glycan biosythesis

Organism: Homo sapiens
Source: Reactome R-HSA-446219

Parent pathway: Biosynthesis of the N-glycan precursor (dolichol lipid-linked oligosaccharide, LLO) and transfer to a nascent protein
Sub-pathways:
- Synthesis of dolichyl-phosphate-glucose
- Synthesis of GDP-mannose
- Synthesis of dolichyl-phosphate
- Sialic acid metabolism
- GDP-fucose biosynthesis
- Synthesis of UDP-N-acetyl-glucosamine
- Synthesis of dolichyl-phosphate mannose

Reactions for the synthesis of the small nucleotide-linked sugar substrates that are used in the synthesis of the N-glycan precursor and in the later steps of glycosylation are annotated here.
All these nucleotide-linked sugar donors are synthesized in the cytosol; however, to participate in the later reactions of N-glycan precursor biosynthesis (when the glycan is oriented toward the lumen of the endoplasmic reticulum (ER)), these substrates must be attached to a dolichyl-phosphate molecule and then flipped toward the luminal side of the ER, through a mechanism which is still not known but which involves a different protein than the one that mediates the flipping of the LLO itself (Sanyal et al. 2008). Two of the genes encoding enzymes involved in these reactions, MPI and PMM2, are known to be associated with Congenital Disorders of Glycosylation (CDG) diseases of type I. Of these, CDG-Ia, associated with defects in PMM2, is the most frequent CDG disease reported.
Evidence (PubMed): 18597486

Members (sub-pathways included) (65): ALG5, AMDHD2, CMAS, CTSA, DHDDS, DHRSX, DOLK, DOLPP1, DPM1, DPM2, DPM3, FCSK, FPGT, FUOM, GFPT1, GFPT2, GFUS, GLB1, GMDS, GMPPA, GMPPB, GNE, GNPNAT1, HK1, MPI, MVD, NAGK, NANP, NANS, NEU1, NEU2, NEU3, NEU4, NPL, NUDT14, NUS1, PGM3, PMM1, PMM2, RENBP, SLC17A5, SLC35A1, SLC35C1, SRD5A3, ST3GAL1, ST3GAL2, ST3GAL3, ST3GAL4, ST3GAL5, ST3GAL6, ST6GAL1, ST6GAL2, ST6GALNAC1, ST6GALNAC2, ST6GALNAC3, ST6GALNAC4, ST6GALNAC5, ST6GALNAC6, ST8SIA1, ST8SIA2, ST8SIA3, ST8SIA4, ST8SIA5, ST8SIA6, UAP1